Organism: Homo sapiens

Regulation collected from pathway and interaction resources:
1. Binding partners, no direction known: CDK11A [HPRD, SPIKE; PMID 15231747, 17145710]; EXOSC10 [HPRD, SPIKE; PMID 15231747, 17145710]; EXOSC4 [HPRD, SPIKE; PMID 15231747, 16189514]; SNRPB [HPRD, SPIKE; PMID 15231747, 17145710]; WDR1 [HPRD, SPIKE; PMID 15231747, 16189514]

Intercellular roles and location: intracellular

Target: SKIC2
Identifier: Q15477
Protein name: Superkiller complex protein 2